Relations of Homo sapiens FLT1 in Comparative Toxicogenomics Database, through Pathway Commons
Pathway Commons computed the links between genes from records about chemicals. Many just mean that two genes share a chemical or a treatment in the cited papers.

FLT1 controls expression of VEGFA [PMID 23702325].
FLT1 has its expression controlled by ATP7A [PMID 19205902]; BMP4 [PMID 34480604]; EGF [PMID 34480604]; FGF1 [PMID 34480604]; FGF2 [PMID 34480604]; FGF9 [PMID 34480604]; HGF [PMID 34480604]; HMOX1 [PMID 25371888]; INHBA [PMID 34480604]; NOG [PMID 27188386]; RARRES2; WNT3A [PMID 34480604].
FLT1 has its state changed by ADIPOQ [PMID 19081562, 19828145]; AKR1C3 [PMID 19010312, 19828145, 20036328]; BMP15 [PMID 19828145, 22366471]; BMP2 [PMID 19828145, 23313114]; CGA [PMID 19501113, 19828145, 20378682, 22451503]; CGB3 [PMID 8263139, 18191855, 19368227, 19828145, 20130263, 22429990 and 2 more]; CGB5 [PMID 8263139, 18191855, 19368227, 19828145, 20130263, 22429990 and 2 more]; CGB8 [PMID 8263139, 18191855, 19368227, 19828145, 20130263, 22429990 and 2 more]; COMT [PMID 15288375, 19828145]; CYP19A1 [PMID 9435150, 16024248, 16030167, 16054388, 16569475, 19828145 and 4 more]; CYP1A1 [PMID 19828145, 31374317]; CYP2C19 [PMID 9714305, 19828145]; ESR1 [PMID 16061840, 19828145]; ESRRA [PMID 19828145, 20351196]; FGF8 [PMID 19828145]; FGF9 [PMID 19828145, 22798350]; FSHB [PMID 8263139, 17028438, 18535249, 19081562, 19501113, 19828145 and 12 more]; GDF9 [PMID 19828145, 22366471]; HSD17B1 [PMID 16054388, 18855374, 19828145]; HSD17B12 [PMID 16166196, 17280614, 17641292, 19828145]; HSD17B2 [PMID 16054388, 19828145]; HSD17B4 [PMID 16054388, 19828145]; HSD17B7 [PMID 16054388, 19828145]; IGF1 [PMID 17656051, 19081562, 19828145, 21239528, 21315524, 22798350 and 2 more]; IGF2 [PMID 19828145, 24055520].
FLT1 has its state changed by LHB [PMID 8263139, 19394185, 19828145, 23433069]; NAMPT [PMID 19828145, 23315983]; PRL [PMID 2943108, 12650681, 19828145]; SULT1E1 [PMID 19828145]; TGFB1 [PMID 18635743, 19828145]; TNF [PMID 16030167, 19828145].
FLT1 is affected by (-)-demecolcine [PMID 23649840]; 17beta-estradiol [PMID 19828145, 32145629]; 2,3,7,8-tetrachlorodibenzodioxine [PMID 11007951, 16495355, 24475139, 33387578, 34747641]; 2,4,6-tribromophenol [PMID 31675489]; 2,4-dibromophenyl 2,4,6-tribromophenyl ether [PMID 31675489]; 3,3',5,5'-tetrabromobisphenol A [PMID 31675489]; 5-Hydroxycapric acid [PMID 25371888]; Aflatoxin B2 alpha [PMID 30157460]; Arsenic Trioxide [PMID 18161919]; CGP 52608 [PMID 28238834]; CHIR 99021 [PMID 34480604]; Delta(9)-tetrahydrocannabinol [PMID 31054322, 37567336]; Glucose [PMID 31655124, 35385194]; L-ascorbic acid [PMID 21919647, 34480604]; L-ascorbic acid 2-phosphate [PMID 34480604]; Lactic Acid [PMID 30851411]; N-acetyl-L-cysteine [PMID 17992120, 29408318]; NS 1619 [PMID 25371888]; Resveratrol [PMID 17992120, 22197494, 26933402]; S-(1,2-dichlorovinyl)-L-cysteine [PMID 35811015]; Trolox [PMID 17992120]; Vincristine [PMID 23649840]; XAV939 [PMID 34480604]; Zinc deficiency [PMID 18356318]; [6]-Shogaol [PMID 36341865].
FLT1 is affected by afimoxifene [PMID 19828145]; aflatoxin B1 [PMID 30157460]; all-trans-retinoic acid [PMID 33167477]; aluminium oxide [PMID 19464052]; andrographolide [PMID 28651835]; arotinoid acid [PMID 34480604]; arsenite(3-) [PMID 25493652]; belinostat [PMID 26272509, 27188386]; benzatropine [PMID 34122009]; benzo[a]pyrene [PMID 27901495, 30157460, 32234424]; benzo[e]pyrene [PMID 30157460]; bilirubin IXalpha [PMID 25371888]; biphenyl-2-ol; bisphenol A [PMID 30951980, 31601247, 31675489, 31715268]; cadmium atom [PMID 23256528, 25343777, 29408318]; calcitriol [PMID 26485663]; calcium silicate [PMID 21762757]; cannabidiol [PMID 33872753, 37567336]; chlorpyrifos [PMID 31509763]; cholesterol [PMID 26296894]; cisplatin [PMID 27392435]; cobalt dichloride [PMID 19320972, 24840734]; colforsin daropate hydrochloride [PMID 33144174]; cortisol [PMID 34480604]; crocidolite asbestos [PMID 21762757].
FLT1 is affected by curcumin [PMID 18593936]; cyclosporin A [PMID 33631201]; decabromodiphenyl ether [PMID 31675489]; dexamethasone [PMID 19853017]; diazoxide [PMID 25371888]; dioxygen [PMID 10613739, 11981751, 18679377, 25371888, 26516004]; disodium selenite [PMID 18175754]; dorsomorphin [PMID 27188386]; doxorubicin [PMID 29803840]; edaravone [PMID 24840734]; entinostat [PMID 26272509, 27188386]; formaldehyde [PMID 23649840]; fulvestrant [PMID 31601247]; geldanamycin [PMID 26705709]; haloperidol [PMID 34122009]; lead(0) [PMID 28395533]; mercury dibromide [PMID 26272509, 27188386]; methapyrilene [PMID 30157460]; methyl methanesulfonate [PMID 23649840]; methylmercury chloride [PMID 28001369]; methylmercury compound [PMID 24213003]; mono(2-ethylhexyl) phthalate [PMID 36695872]; nickel atom [PMID 25583101]; nickel sulfate [PMID 22714537]; nitrogen dioxide [PMID 37556304].
FLT1 is affected by oxaliplatin [PMID 18790786]; ozone [PMID 37556304]; panobinostat [PMID 26272509, 27188386]; paracetamol [PMID 21135413, 27761495, 29067470, 33387578]; paxilline [PMID 25371888]; perfluorooctane-1-sulfonic acid [PMID 21251949]; phenylmercury acetate [PMID 26272509, 27188386]; phorbol 13-acetate 12-myristate [PMID 19205902, 22197494]; ponatinib [PMID 19878872, 21561767]; protein kinase inhibitor [PMID 28003376]; rebaudioside A [PMID 31655124]; silicon dioxide [PMID 23806026]; sodium arsenite [PMID 12634122, 29044176, 29361514]; steviol [PMID 31655124]; stevioside [PMID 31655124]; sunitinib [PMID 31533062]; thioacetamide [PMID 27605418]; trichostatin A [PMID 24935251, 26272509, 26705709, 27188386]; tyrphostin AG 1478 [PMID 21762757]; valproic acid [PMID 23179753, 24383497, 24935251, 25979313, 26272509, 27188386 and 2 more]; vorinostat [PMID 26272509, 27188386]; zinc protoporphyrin [PMID 25371888].
FLT1 is in a complex with RORA.